Molecular pathways modulated by protein, amino acids, probiotics, and physical exercise in sarcopenia prevention
Combined Protein, Probiotics, and Exercise Therapy for Sarcopenia: A Comprehensive Review. Ryuk Jun Kwon, et al. Cells. 2025 Sep;14(17). PMC12427868, F4

Molecular pathways modulated by protein, amino acids, probiotics, and physical exercise in sarcopenia prevention. (Created with BioRender.com)
